A compound

[Properties]
- Formula: C15H14N2O2
- Exact mass: 254.1055
- Mol weight: 254.28

[Reactions]
- Oxcarbazepine <=> this compound (R08321)
- this compound <=> Dihydroxycarbazepine (R08322)

[Pathways]
- Drug metabolism - cytochrome P450 (map00982)
- Anticonvulsants (map07033)

This compound is 10-Hydroxycarbazepine.
KEGG compound C07493
Also called: 10-Hydroxycarbamazepine; GP 47779

[Cross-references]
- CAS: 29331-92-8
- PubChem: 9696
- ChEBI: 701
- J-GLOBAL: J394.865J
